Curated chemical-gene interactions, Comparative Toxicogenomics Database
Organism: Unio tumidus

The compound results in increased expression of mRNA:
- GSTP1 (PMID 16945589)

Compound: Chlorodiphenyl (54% Chlorine) (MeSH D020111)
